EC 1.14.99.56: lytic cellulose monooxygenase (C4-dehydrogenating) (BRENDA)
Synonyms: AA9, AA9A, Cel61a, chitin-binding domain 3 protein, FG02202.1, gh61-5, gh61e, GH61I, LPMO-02916, LPMO10B, LPMO9A, LPMO9C, LPMO9E, LPMO9f, LPMO9I, Micau_1630, NCU08760, Pte6, SCO0643, Tfu_1268
BRENDA pathways: cellulose degradation

Protein:
- Trichoderma reesei, Trichoderma reesei QM6a, Panus similis, Neurospora crassa, Aspergillus terreus, Achaetomiella virescens, Heterobasidion irregulare, Thermoascus aurantiacus, Armillaria gallica, Bjerkandera adusta, Phanerochaete carnosa, Phanerodontia chrysosporium, Schizophyllum commune [Vermaas 2015, Frandsen 2016, Breslmayr 2018, Pierce 2017a, Haske-Cornelius 2017, Kracher 2018, Simmons 2017, Eibinger 2017, Liu 2017, Hu 2018, Frandsen 2021]
- AA9A (Q2US83) (cf. EC 3.2.1.4); Aspergillus oryzae [Frandsen 2021]
- AA9C (Q4WBU0) (cf. EC 3.2.1.4); Aspergillus fumigatus, Aspergillus fumigatus ATCC MYA-4609 [Frandsen 2021]
- cel61a (O14405) (cf. EC 3.2.1.4); Trichoderma reesei [Pierce 2017a, Pierce 2017b]
- D9SZQ3; Micromonospora aurantiaca, Micromonospora aurantiaca DSM 43813 [Forsberg 2018]
- gh61-5 (Q7RWN7); Neurospora crassa, Neurospora crassa DSM 1257 [Beeson 2012]
- gh61e (D0VWZ9); Thermothielavioides terrestris [Moellers 2017]
- LPMO9A (A0A0S2GKZ1); Panus similis [Hedegard 2017b, Simmons 2017]
- LPMO9A (G3XAP7) (cf. EC 3.2.1.4); Thermoascus aurantiacus [Hedegard 2017a]
- LPMO9A (I1REU9); Fusarium graminearum, Fusarium graminearum ATCC MYA-4620 [Nekiunaite 2016]
- LPMO9B (A0A5S8WF95) (cf. EC 3.2.1.4); Panus similis [Frandsen 2021]
- LPMO9C (A0A1C9CXI0); Thermothelomyces thermophilus [Frommhagen 2016]
- SCO0643 (Q9RJC1); Streptomyces coelicolor, Streptomyces coelicolor ATCC BAA-471 [Forsberg 2018]
- Tfu_1268 (Q47QG3); Thermobifida fusca [Rodrigues 2017]

Substrates and products:
- enzyme catalyzes mixed C1/C4 oxidative cleavage of cellulose, reactions of EC 1.14.99.54 and EC1.14.99.56, and xyloglucan, reaction of lytic xyloglucan monooxygenase, but is inactive toward other (1,4)-linked beta-glucans or chitin and cellooligosaccharides with a degree of polymerization DP 3-6. It shows broad specificity on xyloglucan, cleaving any glycosidic bond in the beta-glucan main chain, regardless of xylosyl substitutions. When incubated with a mixture of xyloglucan and cellulose, LPMO9A efficiently attacks the xyloglucan, whereas cellulose conversion is inhibited. no substrates: xyloglucan-heptamer, birchwood xylan, wheat arabinoxylan, konjac glucomannan, ivory nut mannan, beta-glucan from barley, lichenan from Icelandic moss, starch, and spruce galactoglucomannan; Fusarium graminearum, Fusarium graminearum ATCC MYA-4620 [Nekiunaite 2016]
- enzyme cleaves cellulose, xyloglucan, reaction of lytic xyloglucan monooxogenase, mixed-linkage glucan and glucomannan. Oligosaccharides are cleaved using a C4-oxidizing mechanism, reaction of EC 1.14.99.56, whereas polysaccharides are cleaved with both C1- and C4-oxidizing mechanisms in varying proportions, reactions of EC 1.14.99.54 and EC 1.14.99.56; Panus similis [Simmons 2017]
- enzyme produces C4-oxidized products from cellulose with no evidence of C1 oxidation; Panus similis, Phanerodontia chrysosporium, Phanerochaete carnosa, Bjerkandera adusta, Armillaria gallica, Schizophyllum commune, Aspergillus oryzae, Aspergillus fumigatus, Aspergillus oryzae ATCC 42149, Aspergillus fumigatus ATCC MYA-4609 [Frandsen 2021]
- for isoforms LPMO9A, LPMO9B and LPMO9C, ascorbic acid is one of the best electron donors. Besides ascorbic acid, compounds bearing a 1,2-benzenediol moiety such as 3-methylcatechol, 3,4-dihydroxyphenylalanine, or a 1,2,3-benzenetriol moiety such as gallic acid, epigallocatechin-gallate give formation of oxidized and non-oxidized gluco-oligosaccharides. Sinapic acid actes as donor. No electron donor: quercetin or taxifolin, and tannic acid; Thermothelomyces thermophilus [Frommhagen 2016]
- no substrate: locus bean glucomannan, tamarind xyloglucan, barley beta-1,3/1,4-glucan and birchwood xylan, carboxymethylcellulose or short cellooligosaccharides; Heterobasidion irregulare [Liu 2017]
- no substrate: xylan, starch, laminarin, chitin. cleavage of cleavage of hemicelluloses and phosphoric acid swollen cellulose C uses both C1- and C4-oxidizing mechanisms, reaction of EC 1.14.99.54 and EC 1.14.99.56; Achaetomiella virescens [Simmons 2017]
- no substrates: galactan, cellopentaose, or cellohexaose; Trichoderma reesei [Pierce 2017b]
- the enzyme inserts oxygen at the 4-position. After oxygen insertion, the glycosidic bond is destabilized and likely broken by an elimination reaction, which may be catalyzed by the PMO or occur spontaneously. This elimination is irreversible because the carbon on the reducing or nonreducing end has been oxidized; Neurospora crassa, Neurospora crassa DSM 1257 [Beeson 2012]
- 2,6-dimethoxyphenol + 2 H2O2 -> coerulignone + 2 H2O; Neurospora crassa [Breslmayr 2018]
- avicel + ascorbic acid + O2 -> ? + dehydroascorbic acid + H2O; Aspergillus terreus [Pierce 2017a]
- avicel PH 101 + ascorbic acid + O2 -> ? + dehydroascorbic acid + H2O; Thermobifida fusca, Thermobifida fusca E7 [Rodrigues 2017]
- beta-(1->3,1->4)-glucan + ascorbate + O2 -> C4-oxidized glucan oligosaccharides + dehydroascorbate + H2O (substrate is regenerated amorphous cellulose); Thermothelomyces thermophilus [Frommhagen 2016]
- cello-hexaose + 2 cysteine + O2 -> C4-oxidized cellotriose + C4-oxidized cellotetraose + cystine + H2O; Panus similis, Phanerodontia chrysosporium, Phanerochaete carnosa, Bjerkandera adusta, Armillaria gallica, Schizophyllum commune, Aspergillus oryzae, Aspergillus fumigatus, Aspergillus oryzae ATCC 42149, Aspergillus fumigatus ATCC MYA-4609 [Frandsen 2021]
- cellohexaose + acceptor + O2 -> oxidized cellobiose and cellotriose + reduced acceptor + H2O; Panus similis [Frandsen 2016]
- cellohexaosyl-(2-aminobenzamide) + ascorbate + O2 -> cellotriose + oxidized cellotriosyl-(2-aminobenzamide) + dehydroascorbate + H2O; Achaetomiella virescens [Simmons 2017]
- cellooligosaccharide + pyrogallol + O2 -> ?; Achaetomiella virescens [Simmons 2017]
- cellotetraose + acceptor + O2 -> ? + reduced acceptor + H2O; Panus similis [Frandsen 2016]
- cellotriose + acceptor + O2 -> ? + reduced acceptor + H2O; Panus similis [Frandsen 2016]
- cellulose + 2 cysteine + O2 -> C4-oxidized gluco-oligosaccharides + cystine + H2O (crystalline cellulose); Panus similis, Phanerodontia chrysosporium, Phanerochaete carnosa, Bjerkandera adusta, Armillaria gallica, Schizophyllum commune, Aspergillus oryzae, Aspergillus fumigatus, Aspergillus oryzae ATCC 42149, Aspergillus fumigatus ATCC MYA-4609 [Frandsen 2021]
- cellulose + ascorbate + O2 -> C4-oxidized gluco-oligosaccharides + dehydroascorbate + H2O (substrate is regenerated amorphous cellulose; product: sole release of C4-oxidized and non-oxidized gluco-oligosaccharides); Thermothelomyces thermophilus [Frommhagen 2016]
- cellulose + ascorbic acid + O2 -> ? + dehydroascorbic acid + H2O; Neurospora crassa [Kracher 2018]
- cellulose + dopamine + O2 -> C4-oxidized gluco-oligosaccharides + 4-(2-aminoethyl)cyclohexa-3,5-diene-1,2-dione + H2O (product: dopamine shows 6% of the activity with ascorbate); Thermothelomyces thermophilus [Frommhagen 2016]
- cellulose + reduced acceptor + O2 -> ? + oxidized acceptor + H2O; Neurospora crassa [Eibinger 2017]
- cellulose acetate + ? + O2 -> ? + H2O (lytic polysaccharide monooxygenase is able to cleave cellulose acetates with a degree of acetylation of up to 1.4. Preferentially, fragments with a low degree of acetylation are released); Neurospora crassa [Haske-Cornelius 2017]
- chitin + ascorbic acid + O2 -> ? + dehydroascorbate + H2O; Streptomyces coelicolor, Micromonospora aurantiaca, Streptomyces coelicolor ATCC BAA-471, Micromonospora aurantiaca DSM 43813 [Forsberg 2018]
- konjac glucomannan + ascorbic acid + O2 -> ? + dehydroascorbate + H2O; Heterobasidion irregulare [Liu 2017]
- Kraft pulp + gallate + O2 -> ? + H2O; Thermoascus aurantiacus [Hu 2018]
- NaOH pretreated soy spent flakes + ascorbic acid + O2 -> ? + dehydroascorbic acid + H2O; Aspergillus terreus, Trichoderma reesei [Pierce 2017a, Pierce 2017b]
- phosphoric acid swollen cellulase + ascorbic acid + O2 -> ? + dehydroascorbate + H2O; Streptomyces coelicolor, Micromonospora aurantiaca [Forsberg 2018]
- phosphoric acid swollen cellulose + acceptor + O2 -> oxidized cellobiose and cellotriose + reduced acceptor + H2O (product: main products, C4 is the sole site of oxidation); Panus similis [Frandsen 2016]
- phosphoric acid swollen cellulose + ascorbate + O2 -> ? + dehydroascorbate + H2O (product: the nonreducing end product is a 4-ketoaldose); Neurospora crassa, Neurospora crassa DSM 1257 [Beeson 2012]
- phosphoric acid swollen cellulose + ascorbic acid + O2 -> ? + dehydroascorbate + H2O; Heterobasidion irregulare [Liu 2017]
- phosphoric acid swollen cellulose + ascorbic acid + O2 -> ? + dehydroascorbic acid + H2O; Thermobifida fusca, Thermobifida fusca E7, Thermothielavioides terrestris, Aspergillus terreus, Trichoderma reesei, Fusarium graminearum [Rodrigues 2017, Moellers 2017, Pierce 2017a, Pierce 2017b, Nekiunaite 2016]
- phosphoric acid-swollen cellulose + 2 cysteine + O2 -> C4-oxidized cello-oligosaccharide + cystine + H2O; Panus similis, Phanerodontia chrysosporium, Phanerochaete carnosa, Bjerkandera adusta, Armillaria gallica, Schizophyllum commune, Aspergillus oryzae, Aspergillus fumigatus, Aspergillus oryzae ATCC 42149, Aspergillus fumigatus ATCC MYA-4609 [Frandsen 2021]
- phosphoric acid-swollen cellulose + ascorbate + O2 -> cellooligosaccharide + dehydroascorbate + H2O; Achaetomiella virescens [Simmons 2017]
- reduced xyloglucan oligosaccharide + ascorbic acid + O2 -> xyloglucan oligosaccharides + dehydroascorbic acid + H2O (pure xyloglucan oligosaccharide with DP14); Fusarium graminearum [Nekiunaite 2016]
- soluble beta-glucan + ascorbic acid + O2 -> ? + dehydroascorbic acid + H2O; Neurospora crassa [Kracher 2018]
- tamarind xyloglucan + 2 cysteine + O2 -> ? + cystine + H2O; Panus similis, Phanerodontia chrysosporium, Phanerochaete carnosa, Bjerkandera adusta, Armillaria gallica, Schizophyllum commune, Aspergillus oryzae, Aspergillus fumigatus, Aspergillus oryzae ATCC 42149, Aspergillus fumigatus ATCC MYA-4609 [Frandsen 2021]
- tamarind xyloglucan + ascorbic acid + O2 -> ? + dehydroascorbic acid + H2O; Fusarium graminearum [Nekiunaite 2016]
- xyloglucan + ascorbate + O2 -> C4-oxidized oligosaccharides + dehydroascorbate + H2O; Thermothelomyces thermophilus [Frommhagen 2016]

Cofactors:
- in the absence of electron donor, such as ascorbic acid, no reaction is detected; Fusarium graminearum [Nekiunaite 2016]

Metals and ions:
- Cu2+; Thermothelomyces thermophilus, Streptomyces coelicolor [Frommhagen 2016, Forsberg 2018]
- Cu2+ (enzyme is Cu(II) saturated with a 3fold molar excess of Cu(II)SO4 prior to assay); Trichoderma reesei [Pierce 2017b]
- Cu2+ (residue Tyr203 is placed approximately 15 A away from the copper active site); Panus similis [Frandsen 2016]
- Cu2+ (the active site in is formed by residues His-37 and His-144 that coordinate the copper atom in a T-shaped geometry); Micromonospora aurantiaca [Forsberg 2018]
- Cu2+ (the calculated dissociation energies suggest that the reactive intermediate is either a Cu(II)-oxyl, a Cu(III)-oxyl, or a Cu(III)-hydroxide, indicating that O-O bond breaking occurs before the C-H activation step); Panus similis [Hedegard 2017b]
- Cu2+ (the reduction of the mononuclear active-site copper by ascorbic acid increases the affinity and the maximum binding capacity of LPMO for cellulose); Neurospora crassa [Kracher 2018]

Activators (+):
- Chlorophyllin (activity of LPMO enzymes is increased in presence of a light-driven system where photopigments such as chlorophyllin combined with a reductant donate high redox potential electrons to the LPMO. The addition of superoxide dismutase or catalase to remove reactive oxygen species does not attenuate the capacity of the light-driven LPMO system to oxidize PASC, as measured by formation of oxidized oligosaccharides); Thermothielavioides terrestris [Moellers 2017]

Inhibitors (-):
- cellobiose (little product inhibition); Trichoderma reesei [Vermaas 2015]

KM:
- 0.049 mM for cellotetraose (pH 7.0, 37°C); Panus similis [Frandsen 2016]

kcat:
- 0.11 s-1 for cellotetraose (pH 7.0, 37°C); Panus similis [Frandsen 2016]

Function:
- metabolism (substrates cellulose and xyloglucan show a stabilizing effect on the apparent transition midpoint temperature of the reduced, catalytically active enzyme. Oxidative auto-inactivation and destabilization are observed in the absence of a suitable substrate); Neurospora crassa [Kracher 2018]
- physiological function (isoforms LPMO9C and LPMO9F bind to nanocrystalline cellulose with high preference for the very same substrate surfaces that are also used by Hypocrea jecorina processive cellulase CBH I to move along during hydrolytic cellulose degradation. The bound LPMOs are immobile during their adsorbed residence time on cellulose. Treatment with LPMO results in fibrillation of crystalline cellulose and more than 2fold enhances the cellulase adsorption. It also increased enzyme turnover on the cellulose surface, thus boosting the hydrolytic conversion); Neurospora crassa [Eibinger 2017]
- physiological function (the enzyme prefers oxidation of products at C4, which lowers product binding affinity and thereby should enhance product release and processive hydrolytic turnover. Product inhibition resulting from binding of oxidized products is likely not significant); Trichoderma reesei [Vermaas 2015]

Source tissue:
- commercial preparation; Thermothielavioides terrestris, Thermoascus aurantiacus [Moellers 2017, Hu 2018]

Post-translational modification:
- glycoprotein (lack of potential N-glycosylation sites, presence of 37 predicted O-linked glycosylation sites. Molecular mass of recombinant protein is 75 kDa by SDS-PAGE, as compared with 32500 predicted); Heterobasidion irregulare [Liu 2017]

Variants:
- neither truncation of the LPMO10B family 2 carbohydrate-binding module nor mutations altering access to the solvent-exposed axial copper coordination site significantly change the C1:C4 oxidation ratio; Micromonospora aurantiaca [Forsberg 2018]
- A148G (mutation leads to loss of C4 oxidation, i.e to the activity of EC 1.14.99.54); Streptomyces coelicolor [Forsberg 2018]
- A148S (mutation leads to loss of C4 oxidation, i.e to the activity of EC 1.14.99.54); Streptomyces coelicolor [Forsberg 2018]
- D140A (mutant shows moderately reduced activity and essentially unchanged oxidative regioselectivity); Micromonospora aurantiaca [Forsberg 2018]
- N85F (mutation changes the C1:C4 oxidation ratio from 0.9 (for the wild-type) to 5.9); Micromonospora aurantiaca [Forsberg 2018]
- W82Y (mutation changes the C1:C4 oxidation ratio from 0.9 (for the wild-type) to 2.0); Micromonospora aurantiaca [Forsberg 2018]
- W82Y/N85F (mutation changes the C1:C4 oxidation ratio from 0.9 (for the wild-type) to 10.9); Micromonospora aurantiaca [Forsberg 2018]
- W82Y/N85F/Q141W (mutation changes the C1:C4 oxidation ratio from 0.9 (for the wild-type) to 5.1); Micromonospora aurantiaca [Forsberg 2018]
- W82Y/N85F/Y116F (mutation changes the C1:C4 oxidation ratio from 0.9 (for the wild-type) to 14.7); Micromonospora aurantiaca [Forsberg 2018]
- W82Y/N85F/Y116F/Q141W (mutation changes the C1:C4 oxidation ratio from 0.9 (for the wild-type) to 5.8); Micromonospora aurantiaca [Forsberg 2018]
- W88Y/N91F (mutation leads to loss of C4 oxidation, i.e to the activity of EC 1.14.99.54); Streptomyces coelicolor [Forsberg 2018]
- Y116F (no changes in the C1:C4 oxidation ratio); Micromonospora aurantiaca [Forsberg 2018]

Subunits:
- x * 23449, calculated; Thermothelomyces thermophilus [Frommhagen 2016]
- x * 75000, SDS-PAGE of recombinant protein; Heterobasidion irregulare [Liu 2017]

Molecular weight:
- 25000 Da; Thermothelomyces thermophilus [Frommhagen 2016]

pH optimum:
- 6 (assay at); Thermobifida fusca [Rodrigues 2017]

Thermal stability:
- 35 °C (midpoint transition temperature, pH 4.0, citrate buffer, oxidized enzyme); Neurospora crassa [Kracher 2018]
- 44 °C (midpoint transition temperature, pH 4.0, acetate buffer, oxidized enzyme); Neurospora crassa [Kracher 2018]
- 48.8 °C (midpoint transition temperature, pH 6.0, phosphate buffer, presence of ascorbic acid); Neurospora crassa [Kracher 2018]
- 53 °C (midpoint transition temperature, pH 6.0, phosphate buffer, presence of EDTA); Neurospora crassa [Kracher 2018]
- 61.5 °C (midpoint transition temperature, pH 6.0, phosphate buffer, oxidized enzyme); Neurospora crassa [Kracher 2018]

Crystal structure:
- comparison of isoforms LPMO9A, LPMO9B and LPMO9C. LPMO9B contains distal from the coordinated copper sphere an additional loop (Gly115-Asn121), which is not present in LPMO9A and LPMO9C. The copper ion in LPMO9A, LPMO9B and LPMO9C is coordinated by His1-His68-Tyr153, His1-His79-Tyr170 and His1-His84-Tyr166, respectively. All three LPMOs share two putative disulfide bridges; Thermothelomyces thermophilus [Frommhagen 2016]
- hybrid quantum mechanics and molecular mechanics investigation of the first steps of the LPMO mechanism, which is reduction of Cu(II) to Cu(I) and the formation of a Cu(II)-superoxide complex. In the complex, the superoxide can bind either in an equatorial or an axial position. The equatorial isomer of the superoxide complex is over 60 kJ/mol more stable than the axial isomer because it is stabilized by interactions with a second-coordination-sphere glutamine residue; Thermoascus aurantiacus [Hedegard 2017a]
- single-molecule study by atomic force microscopy; Neurospora crassa [Eibinger 2017]
- structure of AA9A bound to cellulosic and non-cellulosic oligosaccharides; Panus similis [Simmons 2017]
- structure of the catalytic domain, residues 37-230, to 1.08 A resolution. The active site in is formed by residues His-37 and His-144 that coordinate the copper atom in a T-shaped geometry; Streptomyces coelicolor, Micromonospora aurantiaca [Forsberg 2018]
- substrate cellohexaose binds to subsites ?4 to +2, and cellotriose from subsites -1 to +2. Residue Tyr203 is placed approximately 15 A away from the copper active site; Panus similis [Frandsen 2016]

Cloning:
- expression in Aspergillus oryzae; Panus similis, Achaetomiella virescens [Frandsen 2016, Simmons 2017]
- expression in Escherichia coli; Armillaria gallica, Aspergillus fumigatus, Aspergillus oryzae, Bjerkandera adusta, Panus similis, Phanerochaete carnosa, Phanerodontia chrysosporium, Schizophyllum commune [Frandsen 2021]
- expression in Escherichia coli and Pichia pastoris; Thermobifida fusca [Rodrigues 2017]
- expression in Pichia pastoris; Neurospora crassa, Heterobasidion irregulare [Kracher 2018, Liu 2017]
- expression in Trichoderma reesei; Aspergillus terreus, Trichoderma reesei [Pierce 2017a]

Application:
- analysis (a fast, robust, and sensitive spectrophotometric activity assay based on a peroxidase activity of LPMO, using 2,6-dimethoxyphenol and H2O2. The high molar absorption coefficient of the formed Product coerulignone displays a high molar absorption coefficinet that makes the assay sensitive and allows reliable activity measurements of LPMO in concentrations of approx. 0.550 mg/L); Neurospora crassa [Breslmayr 2018]
- degradation (in combination with endoglucanase and beta-glucosidase, Cel61A shows the ability to release more than 36% of the pretreated soy spent flake glucose); Trichoderma reesei [Pierce 2017a]
- degradation (in combination with endoglucanase and beta-glucosidase, Pte6 shows the ability to release more than 36% of the pretreated soy spent flake glucose); Aspergillus terreus [Pierce 2017a]
- degradation (lytic polysaccharide monooxygenase is able to cleave cellulose acetates with a degree of acetylation of up to 1.4); Neurospora crassa [Haske-Cornelius 2017]
- degradation (oxidative activity of Cel61A displays a synergistic effect capable of boosting endoglucanase activity, and thereby substrate depolymerization of soy cellulose, by 27%); Trichoderma reesei [Pierce 2017b]
- degradation (the intrinsic physicochemical characteristics of Kraft pulp fibers (e.g. cellulose accessibility/degree of polymerization/crystallinity/charge) are positively enhanced by the synergistic cooperation of endoglucanase, LPMO and xylanase. LPMO addition results in the oxidative cleavage of the pulps, increasing the negative charge on the cellulose fibers, although gross fiber properties (fiber length, width and morphology) are relatively unchanged. This improves cellulose nanofibrilliation while stabilizing the nanofibril suspension, without sacrificing nanocellulose thermostability); Thermoascus aurantiacus [Hu 2018]

Names used:
- AA9; Thermoascus aurantiacus [Hu 2018]
- AA9A; Achaetomiella virescens, Panus similis [Simmons 2017]
- Cel61a; Trichoderma reesei [Pierce 2017a, Pierce 2017b]
- chitin-binding domain 3 protein; Micromonospora aurantiaca [Forsberg 2018]
- EglD; Aspergillus fumigatus [Frandsen 2021]
- FG02202.1; Fusarium graminearum [Nekiunaite 2016]
- gh61-5; Neurospora crassa [Beeson 2012]
- gh61e; Thermothielavioides terrestris [Moellers 2017]
- GH61I; Heterobasidion irregulare [Liu 2017]
- LPMO-02916; Neurospora crassa [Haske-Cornelius 2017]
- LPMO10B; Streptomyces coelicolor, Micromonospora aurantiaca [Forsberg 2018]
- LPMO9A; Fusarium graminearum [Nekiunaite 2016]
- LPMO9C; Thermothelomyces thermophilus, Neurospora crassa [Frommhagen 2016, Breslmayr 2018, Haske-Cornelius 2017, Kracher 2018, Eibinger 2017]
- LPMO9E; Thermothielavioides terrestris [Moellers 2017]
- LPMO9f; Neurospora crassa [Eibinger 2017]
- LPMO9I; Heterobasidion irregulare [Liu 2017]
- Micau_1630; Micromonospora aurantiaca [Forsberg 2018]
- NCU08760; Neurospora crassa [Beeson 2012]
- Pte6; Aspergillus terreus [Pierce 2017a]
- SCO0643; Streptomyces coelicolor [Forsberg 2018]
- Tfu_1268; Thermobifida fusca [Rodrigues 2017]

References:
[Frommhagen 2016] Frommhagen, M.; Koetsier, M.J.; Westphal, A.H.; Visser, J.; Hinz, S.W.; Vincken, J.P.; van Berkel, W.J.; Kabel, M.A.; Gruppen, H. Lytic polysaccharide monooxygenases from Myceliophthora thermophila C1 differ in substrate preference and reducing agent specificity (2016), Biotechnol. Biofuels, 9, 186.
[Beeson 2012] Beeson, W.; Phillips, C.; Cate, J.; Marletta, M. Oxidative cleavage of cellulose by fungal copper-dependent polysaccharide monooxygenases (2012), J. Am. Chem. Soc., 134, 890-892.
[Vermaas 2015] Vermaas, J.V.; Crowley, M.F.; Beckham, G.T.; Payne, C.M. Effects of lytic polysaccharide monooxygenase oxidation on cellulose structure and binding of oxidized cellulose oligomers to cellulases (2015), J. Phys. Chem. B, 119, 6129-6143.
[Frandsen 2016] Frandsen, K.E.; Simmons, T.J.; Dupree, P.; Poulsen, J.C.; Hemsworth, G.R.; Ciano, L.; Johnston, E.M.; Tovborg, M.; Johansen, K.S.; von Freiesleben, P.; Marmuse, L.; Fort, S.; Cottaz, S.; Driguez, H.; Henrissat, B.; Lenfant, N.; Tuna, F.; Baldansuren, A.; Davies, G.J.; Lo Leggio, L.; Walton, P.H. The molecular basis of polysaccharide cleavage by lytic polysaccharide monooxygenases (2016), Nat. Chem. Biol., 12, 298-303.
[Hedegard 2017a] Hedegard, E.; Ryde, U. Multiscale modelling of lytic polysaccharide monooxygenases (2017), ACS Omega, 2, 536-545 .
[Breslmayr 2018] Breslmayr, E.; Hanzek, M.; Hanrahan, A.; Leitner, C.; Kittl, R.; Santek, B.; Oostenbrink, C.; Ludwig, R. A fast and sensitive activity assay for lytic polysaccharide monooxygenase (2018), Biotechnol. Biofuels, 11, 79 .
[Rodrigues 2017] Rodrigues, K.; Macedo, J.; Teixeira, T.; Barros, J.; Araujo, A.; Santos, F.; Quirino, B.; Brasil, B.; Salum, T.; Abdelnur, P.; Favaro, L. Recombinant expression of Thermobifida fusca E7 LPMO in Pichia pastoris and Escherichia coli and their functional characterization (2017), Carbohydr. Res., 448, 175-181 .
[Moellers 2017] Moellers, K.; Mikkelsen, H.; Simonsen, T.; Cannella, D.; Johansen, K.; Bjerrum, M.; Felby, C. On the formation and role of reactive oxygen species in light-driven LPMO oxidation of phosphoric acid swollen cellulose (2017), Carbohydr. Res., 448, 182-186 .
[Pierce 2017a] Pierce, B.; Agger, J.; Zhang, Z.; Wichmann, J.; Meyer, A. A comparative study on the activity of fungal lytic polysaccharide monooxygenases for the depolymerization of cellulose in soybean spent flakes (2017), Carbohydr. Res., 449, 85-94 .
[Haske-Cornelius 2017] Haske-Cornelius, O.; Pellis, A.; Tegl, G.; Wurz, S.; Saake, B.; Ludwig, R.; Sebastian, A.; Nyanhongo, G.; Guebitz, G. Enzymatic systems for cellulose acetate degradation (2017), Catalysts, 7, 187 .
[Pierce 2017b] Pierce, B.; Agger, J.; Wichmann, J.; Meyer, A. Oxidative cleavage and hydrolytic boosting of cellulose in soybean spent flakes by Trichoderma reesei Cel61A lytic polysaccharide monooxygenase (2017), Enzyme Microb. Technol., 98, 58-66 .
[Nekiunaite 2016] Nekiunaite, L.; Petrovic, D.M.; Westereng, B.; Vaaje-Kolstad, G.; Hachem, M.A.; Varnai, A.; Eijsink, V.G. FgLPMO9A from Fusarium graminearum cleaves xyloglucan independently of the backbone substitution pattern (2016), FEBS Lett., 590, 3346-3356 .
[Forsberg 2018] Forsberg, Z.; Bissaro, B.; Gullesen, J.; Dalhus, B.; Vaaje-Kolstad, G.; Eijsink, V.G.H. Structural determinants of bacterial lytic polysaccharide monooxygenase functionality (2018), J. Biol. Chem., 293, 1397-1412 .
[Kracher 2018] Kracher, D.; Andlar, M.; Furtmueller, P.; Ludwig, R. Active-site copper reduction promotes substrate binding of fungal lytic polysaccharide monooxygenase and reduces stability (2018), J. Biol. Chem., 293, 1676-1687 .
[Hedegard 2017b] Hedegard, E.; Ryde, U. Targeting the reactive intermediate in polysaccharide monooxygenases (2017), J. Biol. Inorg. Chem., 22, 1029-1037 .
[Simmons 2017] Simmons, T.J.; Frandsen, K.E.H.; Ciano, L.; Tryfona, T.; Lenfant, N.; Poulsen, J.C.; Wilson, L.F.L.; Tandrup, T.; Tovborg, M.; Schnorr, K.; Johansen, K.S.; Henrissat, B.; Walton, P.H.; Lo Leggio, L.; Dupree, P. Structural and electronic determinants of lytic polysaccharide monooxygenase reactivity on polysaccharide substrates (2017), Nat. Commun., 8, 1064 .
[Eibinger 2017] Eibinger, M.; Sattelkow, J.; Ganner, T.; Plank, H.; Nidetzky, B. Single-molecule study of oxidative enzymatic deconstruction of cellulose (2017), Nat. Commun., 8, 894 .
[Liu 2017] Liu, B.; Olson, A.; Wu, M.; Broberg, A.; Sandgren, M. Biochemical studies of two lytic polysaccharide monooxygenasesfrom the white-rot fungus Heterobasidion irregulare and their roles in lignocellulose degradation (2017), PLoS ONE, 12, e0189479 .
[Hu 2018] Hu, J.; Tian, D.; Renneckar, S.; Saddler, J. Enzyme mediated nanofibrillation of cellulose by the synergistic actions of an endoglucanase, lytic polysaccharide monooxygenase (LPMO) and xylanase (2018), Sci. Rep., 8, 3195 .
[Frandsen 2021] Frandsen, K.; Haon, M.; Grisel, S.; Henrissat, B.; Leggio, L.; Berrin, J. Identification of the molecular determinants driving the substrate specificity of fungal lytic polysaccharide monooxygenases (LPMOs) (2021), J. Biol. Chem., 296, 100086.